# TOP2A
Type: protein
Organism: Homo sapiens
Identifier: P11388
Protein name: DNA topoisomerase 2-alpha

Curated causal relations that act on it:
- CSNK2A1 (Casein kinase II subunit alpha) up-regulates TOP2A by phosphorylation at Ser1525 (PIKYLEEsDEDDLF).
  Evidence (PMID 19098900; Homo sapiens): Here we report that when phosphorylated, ser 1524 of topo iialpha acts as a binding site for the brct domain of mdc1 (mediator of dna damage checkpoint protein-1), thereby recruiting mdc1 to chromatin
- PLK1 (Serine/threonine-protein kinase PLK1) up-regulates TOP2A by phosphorylation at Ser1337 (LDSDEDFsDFDEKTD), Ser1525 (PIKYLEEsDEDDLF).
  Evidence (PMID 18171681; Homo sapiens): Plk1 phosphorylates ser(1337) and ser(1524) of topoiialpha plk1-associated phosphorylation is essential for the functions of topoiialpha in mitosis
  Evidence (PMID 19098900; Homo sapiens): Here we report that when phosphorylated, ser 1524 of topo iialpha acts as a binding site for the brct domain of mdc1 (mediator of dna damage checkpoint protein-1), thereby recruiting mdc1 to chromatin
- PLK3 (Serine/threonine-protein kinase PLK3) up-regulates TOP2A by phosphorylation at Thr1343 (FSDFDEKtDDEDFVP).
  Evidence (PMID 18062778; Homo sapiens): The direct phosphorylation of thr(1342) of topoisomerase iialpha by plk3 was demonstrated with an in vitro kinase assay, and overexpression of plk3 induced the phosphorylation of thr(1342) in cellular topoisomerase iialpha. it is possible that plk3 regulates the activity of topoisomerase iia by phosphorylation in a cell-cycle dependent manner. Another possibility is that plk3 regulates the activity of topoisomerase iia when the checkpoint is activated.
- PRKCB (Protein kinase C beta type) up-regulates the activity of TOP2A by phosphorylation at Ser29 (EDAKKRLsVERIYQK).
  Evidence (PMID 12569090; Homo sapiens, HeLa cell): Here, we have shown that the enzymatic activity of topoisomerase II alpha protein purified from HeLa cell nuclei was strongly enhanced following phosphorylation by protein kinase C.   Site-directed mutagenesis studies indicated that phosphorylation of serine 29 generated both of these phosphopeptides.
- PRKCG (Protein kinase C gamma type) up-regulates the activity of TOP2A by phosphorylation at Ser29 (EDAKKRLsVERIYQK).
  Evidence (PMID 12569090; Homo sapiens, HeLa cell): Here, we have shown that the enzymatic activity of topoisomerase II alpha protein purified from HeLa cell nuclei was strongly enhanced following phosphorylation by protein kinase C.   Site-directed mutagenesis studies indicated that phosphorylation of serine 29 generated both of these phosphopeptides.
- NFY (complex: NFYA, NFYB, NFYC) increases the expression of TOP2A by transcriptional regulation.
  Evidence (PMID 25328138; Homo sapiens): The expression of human TOP2A is controlled by its promoter region that contains two GC boxes and five CCAAT boxes. NF-Y recognizes and binds to the ICBs. This binding of NF-Y to the TOP2A promoter can be promoted by HMGB1/2 and inhibited by pRb.
- YAP/TAZ (protein family) increases the expression of TOP2A by transcriptional regulation (indirect).
  Evidence (PMID 30224758): By gene expression, exogenous YAP turns on its targets, but not in cells treated with JQ1 or depleted of BET-proteins (Fig. 3b and Supplementary Fig. 3e), indicating that BRD4 operates downstream of YAP/TAZ.
- YAP1 (Transcriptional coactivator YAP1) increases the expression of TOP2A by transcriptional regulation (indirect).
  Evidence (PMID 30224758; MCF-10A cell): By gene expression, exogenous YAP turns on its targets, but not in cells treated with JQ1 or depleted of BET-proteins (Fig. 3b and Supplementary Fig. 3e), indicating that BRD4 operates downstream of YAP/TAZ.
- 2-(Decan-2-ylamino)ethyl 4-aminobenzoate (chemical) down-regulates the activity of TOP2A by chemical inhibition.
  Evidence (PMID 18258442; Homo sapiens, K-562 cell): As shown in Table 1 all of the bisanthrapyrazoles inhibited the decatenation activity of human topoisomerase IIα in the low micromolar concentration range
- 4'-epidoxorubicin (chemical) down-regulates the activity of TOP2A by chemical inhibition.
  Evidence (PMID 17639997; Homo sapiens, non-small cell lung cancer cell): The combinatory use of low concentrations of SM with low-toxic topoisomerase II inhibitor epirubicin accelerated apoptotic cell death.
- Daunorubicin hydrochloride (chemical) down-regulates the activity of TOP2A by chemical inhibition.
  Evidence (PMID 1963303; Homo sapiens): DNA topoisomerase II as the primary target of anti-tumor anthracyclines.Such studies have also given evidence of the peculiar features of the drug interference with DNA topoisomerase II activity. In contrast to other cytotoxic topoisomerase II inhibitors (acridines, epipodophyllotoxins), anthracyclines produce persistent DNA cleavable complexes. This property is more evident with doxorubicin derivatives than with daunorubicin derivatives.
- Doxorubicin hydrochloride (chemical) down-regulates the activity of TOP2A by chemical inhibition.
  Evidence (PMID 1963303; Homo sapiens): DNA topoisomerase II as the primary target of anti-tumor anthracyclines.Such studies have also given evidence of the peculiar features of the drug interference with DNA topoisomerase II activity. In contrast to other cytotoxic topoisomerase II inhibitors (acridines, epipodophyllotoxins), anthracyclines produce persistent DNA cleavable complexes. This property is more evident with doxorubicin derivatives than with daunorubicin derivatives.
- doxorubicin (chemical) down-regulates the activity of TOP2A by chemical inhibition.
  Evidence (PMID 19377506; Homo sapiens): An important reason why Top2 has held the interest of researchers studying cancer was the discovery that active anti-cancer drugs, notably etoposide and doxorubicin target Top2
- etoposide (chemical) down-regulates the activity of TOP2A by chemical inhibition.
  Evidence (PMID 16101488; Homo sapiens): Etoposide is an important chemotherapeutic agent that is used to treat a wide spectrum of human cancers. It has been in clinical use for more than two decades and remains one of the most highly prescribed anticancer drugs in the world. The primary cytotoxic target for etoposide is topoisomerase II.
- idarubicin (chemical) down-regulates the activity of TOP2A by chemical inhibition.
  Evidence (PMID 20824055; Homo sapiens): Topoisomerase II (Top2) is a nuclear enzyme involved in several metabolic processes of DNA. Chemotherapy agents that poison Top2 are known to induce persistent protein-mediated DNA double strand breaks (DSB). In this report, by using knock down experiments, we demonstrated that Top2α was largely responsible for the induction of γH2AX and cytotoxicity by the Top2 poisons idarubicin and etoposide in normal human cells.
- teniposide (chemical) down-regulates the activity of TOP2A by chemical inhibition.
  Evidence (PMID 1329225; Homo sapiens): Recognition of transient DNA breaks induced by teniposide, etoposide, and other podophyllotoxin analogues established not only that their site of activity was DNA but also that their cytotoxic effect was dose-dependent. Extensive investigation has further indicated that a primary mechanism of action of these agents involves inhibition of the catalytic activity of eukaryote topoisomerase II and, more important, the consequent stabilization of the normally transient covalent intermediate formed between the DNA substrate and the enzyme.
- valrubicin (chemical) down-regulates the activity of TOP2A by chemical inhibition.
  Evidence (PMID 16019763; Homo sapiens): Valrubicin (N-trifluoroacetyladriamycin-14-valerate) is a semi-synthetic derivative of the anthracycline doxorubicin. Valrubicin inhibits the incorporation of nucleosides into nucleic acids, causing extensive chromosomal damage and cell-cycle arrest in the G2 phase. Its principal metabolites inhibit topoisomerase II, thus arresting DNA synthesis.
- CSNK2A1 (Casein kinase II subunit alpha) destabilizes TOP2A by phosphorylation at Ser1365 (TKTSPKLsNKELKPQ).
  Evidence (PMID 21254166; Homo sapiens, PLC-PRF-5 cell): This study also reports the novel finding that topoIIα may be a target of GSK3β phosphorylation. Evidence suggests that CK2 serves as a priming kinase, through phosphorylation at Ser1365, for GSK3β-mediated phosphorylation at Ser1361.
- GSK3B (Glycogen synthase kinase-3 beta) destabilizes TOP2A by phosphorylation at Ser1361 (SPPKTKTsPKLSNKE).
  Evidence (PMID 21254166; Homo sapiens, PLC-PRF-5 cell): This study also reports the novel finding that topoIIα may be a target of GSK3β phosphorylation. Evidence suggests that CK2 serves as a priming kinase, through phosphorylation at Ser1365, for GSK3β-mediated phosphorylation at Ser1361.
- SCF-FBW7 (complex: SKP1, CUL1, FBXW7) destabilizes TOP2A by polyubiquitination.
  Evidence (PMID 21254166; Homo sapiens, PLC-PRF-5 cell): Evidence that Fbw7 acts as the E3-ligase mediating the degradation of topoIIα in HDAC inhibitor-treated PLC5 cells.
- CDK1 (Cyclin-dependent kinase 1) acts, with unknown effect, on TOP2A by phosphorylation at Ser1361 (SPPKTKTsPKLSNKE), Ser1393 (GSVPLSSsPPATHFP), Ser1247 (KNENTEGsPQEDGVE), Ser1354 (DFVPSDAsPPKTKTS).
  Evidence (PMID 7635160; Homo sapiens, HeLa cell): We show that many of the sites phosphorylated on topoisomerase iia in vivo correspond to sites phosphorylated in vitro by both p3pdcz and mitogen-activated protein (map) kinase. we have also shown that phosphorylation of ser1353 and ser1360 yields different phosphopeptide maps depending upon whether one or both of these sites are phosphorylated.
  Evidence (PMID 7635160; Homo sapiens): We show that many of the sites phosphorylated on topoisomerase iia in vivo correspond to sites phosphorylated in vitro by both p3pdcz and mitogen-activated protein (map) kinase. phosphopeptide 1 was eliminated by replacement of ser1392
  Evidence (PMID 7635160; Homo sapiens, HeLa cell): We show that many of the sites phosphorylated on topoisomerase iia in vivo correspond to sites phosphorylated in vitro by both p3pdcz and mitogen-activated protein (map) kinase. similarly, phosphopeptide 4 was absent from a mutant protein lacking ser1246
- CSNK2A1 (Casein kinase II subunit alpha) acts, with unknown effect, on TOP2A by phosphorylation at Thr1343 (FSDFDEKtDDEDFVP), Ser1377 (KPQKSVVsDLEADDV).
  Evidence (PMID 9804834; Homo sapiens): Casein kinase II catalyzes a mitotic phosphorylation on threonine 1342 of human DNA topoisomerase IIalpha
  Evidence (PMID 7961967; Homo sapiens, HeLa cell): Tryptic phosphopeptide mapping revealed that casein kinase II phosphorylated the C-terminal domain primarily on 2 serine residues in vitro, which were shown to be sites of modification in vivo. Site-directed mutagenesis studies identified these casein kinase II-specific phosphorylation sites as serine 1524 and serine 1376.